Organism: Saccharomyces cerevisiae S288C
EC: 3.1.3.21
Location: Cytoplasm
General function: Involved in catalytic activity
Specific function: Glycerol 3-phosphate + H(2)O = glycerol + phosphate

## Pathways
Glycerol metabolism (PW002407)

## Reactions
Glycerol 3-phosphate + water => Glycerol + phosphate

## Metabolites
Glycerol 3-phosphate; Glycerol; water; phosphate

## Gene Ontology
Function: catalytic activity; hydrolase activity
Process: metabolic process

## References
PMID 9169868, PMID 8662716, PMID 14562106, PMID 7500933, PMID 18407956

Protein: (DL)-glycerol-3-phosphatase 2 (HOR2, YER062C, UniProt P40106); also called Hyperosmolarity-responsive protein 2